Module: Salicylate degradation, salicylate => gentisate
KEGG module M00638
Class: Pathway modules > Xenobiotics biodegradation > Aromatics degradation

Reaction steps:
1. Salicylate => 2,5-Dihydroxybenzoate. Salicylate + NADH + Oxygen + H+ <=> 2,5-Dihydroxybenzoate + NAD+ + H2O (R07709, EC 1.14.13.172); catalysed by naphthalene 1,2-dioxygenase ferredoxin component (nahAb, nagAb, K14578), naphthalene 1,2-dioxygenase ferredoxin reductase component (nahAa, nagAa, K14581), salicylate 5-hydroxylase large subunit (nagG, K18242), salicylate 5-hydroxylase small subunit (nagH, K18243). Alternatively: Salicylate + NADPH + Oxygen + H+ <=> 2,5-Dihydroxybenzoate + NADP+ + H2O (R07710, EC 1.14.13.172); catalysed by naphthalene 1,2-dioxygenase ferredoxin component (nahAb, nagAb, K14578), naphthalene 1,2-dioxygenase ferredoxin reductase component (nahAa, nagAa, K14581), salicylate 5-hydroxylase large subunit (nagG, K18242), salicylate 5-hydroxylase small subunit (nagH, K18243).

Required orthologs, block by block:
1. complex of salicylate 5-hydroxylase large subunit (nagG, K18242) + salicylate 5-hydroxylase small subunit (nagH, K18243) + naphthalene 1,2-dioxygenase ferredoxin component (nahAb, nagAb, K14578) + naphthalene 1,2-dioxygenase ferredoxin reductase component (nahAa, nagAa, K14581)

Logical definition:
K18242+K18243+K14578+K14581

Organisms with the complete set:
75 genomes: Bacteria 75
Including Shimwellia blattae, Kluyvera ascorbata, Kluyvera sp. CRP, Kluyvera genomosp. 3, Alteromonas naphthalenivorans, Marinomonas sp. MWYL1

Pathways:
Naphthalene degradation (map00626)
Metabolic pathways (map01100)
Microbial metabolism in diverse environments (map01120)
